Caption: Vanillic acid promotes the proliferation of dermal papilla cells. (A) Structure of vanillic acid. (B) The viability of the dermal papilla cells (DPCs) was determined by WST assay. The cells were stimulated with various concentrations of vanillic acid or minoxidil for 24 h. The data from three independent experiments are presented as the mean ± SD. *p<0.05 vs. vehicle-treated control. (C) DPCs were treated with vanillic acid (10 μg/mL) or minoxidil (10 μM) for 24 h, and the protein levels were examined by immunoblotting using specific antibodies. NT, not treated; DMSO, dimethyl sulfoxide.
Paper: Vanillic Acid Stimulates Anagen Signaling via the PI3K/Akt/β-Catenin Pathway in Dermal Papilla Cells. Jung-Il Kang, et al. Biomol Ther (Seoul). 2020 Jul 1;28(4):354-360. PMC7327143, F1
Pathway figure: Vanillic acid promotes the proliferation of dermal papilla cells
